PurR regulon
Vibrio fischeri ES114, RegPrecise 3

Biological process: Purine metabolism
Effector: Hypoxanthine; Guanine
Regulator family: LacI
Regulator locus tag: VF_1572
Regulog: PurR - Vibrionales
Regulator type: Transcription factor
Regulation mode: repressor
Size: 19 genes in 15 operons
Method: comparative genomics reconstruction; positions are relative to the first gene's start codon

Regulated operons:
Operon folD
  Site: ACGCAAACGTTTGCTC at -86 (score 5.9)
  folD (VF_1770): Methylenetetrahydrofolate dehydrogenase (NADP+) (EC 1.5.1.5) / Methenyltetrahydrofolate cyclohydrolase (EC 3.5.4.9)
Operon purC
  Site: TAGCAATCGTTTGCTT at -90 (score 5.4)
  purC (VF_1498): Phosphoribosylaminoimidazole-succinocarboxamide synthase (EC 6.3.2.6)
Operon purE-purK
  Site: ACGCAAACGTTTTCCT at -86 (score 5.7)
  purE (VF_2537): Phosphoribosylaminoimidazole carboxylase catalytic subunit (EC 4.1.1.21)
  purK (VF_2538): Phosphoribosylaminoimidazole carboxylase ATPase subunit (EC 4.1.1.21)
Operon xanP
  Site: AAGCAAACGATTGCTT at -188 (score 5.6)
  xanP (VF_0116): Xanthine permease
Operon gsk
  Site: GAGCAAACGTTTGCTA at -105 (score 5.5)
  gsk (VF_0911): Inosine-guanosine kinase (EC 2.7.1.73)
Operon purH-purD
  Site: ATGCAATCGATTGCGC at -206 (score 4.4)
  purH (VF_2394): IMP cyclohydrolase (EC 3.5.4.10) / Phosphoribosylaminoimidazolecarboxamide formyltransferase (EC 2.1.2.3)
  purD (VF_2395): Phosphoribosylamine--glycine ligase (EC 6.3.4.13)
Operon purM-purN
  Site: ACGCAAACGTTTCCCT at -80 (score 5.6)
  purM (VF_1928): Phosphoribosylformylglycinamidine cyclo-ligase (EC 6.3.3.1)
  purN (VF_1929): Phosphoribosylglycinamide formyltransferase (EC 2.1.2.2)
Operon purL
  Site: ACGCAAACGGTTGCTT at -182 (score 5.9)
  purL (VF_0652): Phosphoribosylformylglycinamidine synthase, synthetase subunit (EC 6.3.5.3) / Phosphoribosylformylglycinamidine synthase, glutamine amidotransferase subunit (EC 6.3.5.3)
Operon purT
  Site: TAGCAAACGTTTGCGT at -72 (score 5.8)
  purT (VF_1487): Phosphoribosylglycinamide formyltransferase 2 (EC 2.1.2.-)
Operon upp
  Site: AGGGAAACGTTTGCGT at -143 (score 5.7)
  upp (VF_1927): Uracil phosphoribosyltransferase (EC 2.4.2.9)
Operon ushA
  Site: ACGTAAACGGTTGCGT at -220 (score 5.6)
  ushA (VF_0778): UDP-sugar hydrolase (EC 3.6.1.45); 5'-nucleotidase (EC 3.1.3.5)
Operon cvpA-purF
  Site: AAGAAAACGTTTGCGT at -63 (score 6)
  cvpA (VF_1692): Colicin V production protein
  purF (VF_1691): Amidophosphoribosyltransferase (EC 2.4.2.14)
Operon fhs
  Site: ATGAAAACGATTGCGT at 45 (score 5)
  fhs (VF_1793): Formate--tetrahydrofolate ligase (EC 6.3.4.3)
Operon glyA
  Site: ACGTAAACGTTTGCGT at -64 (score 6)
  glyA (VF_0695): Serine hydroxymethyltransferase (EC 2.1.2.1)
Operon pyrD
  Site: AGCCAAACGTTTGCTC at -245 (score 5.1)
  pyrD (VF_1285): Dihydroorotate dehydrogenase (EC 1.3.3.1)
